MNXR107141: nicotinate:NADP+ 6-oxidoreductase (hydroxylating)

Reaction: H(+) (MNXM1) + NADPH (MNXM738702) + 6-hydroxynicotinate (MNXM773) = nicotinate (MNXM274) + NADP(+) (MNXM5) + H2O (WATER)
Mass and charge balanced.
Compounds:
- H(+) (MNXM1; mnx:PROTON), H, charge 1, SMILES [H+]
- NADPH (MNXM738702; chebi:57783), C21H26N7O17P3, charge -4, SMILES NC(=O)C1=CN([C@@H]2O[C@H](COP(=O)([O-])OP(=O)([O-])OC[C@H]3O[C@@H](N4C=NC5=C4N=CN=C5N)[C@H](OP(=O)([O-])[O-])[C@@H]3O)[C@@H](O)[C@H]2O)C=CC1
- 6-hydroxynicotinate (MNXM773; chebi:57664), C6H4NO3, charge -1, SMILES O=C([O-])C1=CC=C(O)N=C1
- nicotinate (MNXM274; chebi:32544), C6H4NO2, charge -1, SMILES O=C([O-])C1=CN=CC=C1
- NADP(+) (MNXM5; chebi:58349), C21H25N7O17P3, charge -3, SMILES NC(=O)C1=CC=C[N+]([C@@H]2O[C@H](COP(=O)([O-])OP(=O)([O-])OC[C@H]3O[C@@H](N4C=NC5=C4N=CN=C5N)[C@H](OP(=O)([O-])[O-])[C@@H]3O)[C@@H](O)[C@H]2O)=C1
- H2O (WATER; mnx:WATER), H2O, charge 0, SMILES [H]O[H]
EC numbers: 1.17.1.5 (nicotinate dehydrogenase)

The same reaction in each source database:
- KEGG R01720 (nicotinate:NADP+ 6-oxidoreductase (hydroxylating)): Nicotinate + NADP+ + H2O <=> 6-Hydroxynicotinate + NADPH + H+
- MetaCyc RXN-7637: nicotinate + H2O + NADP+ => 6-hydroxynicotinate + NADPH + H+
- Rhea 12236: nicotinate + NADP(+) + H2O = 6-hydroxynicotinate + NADPH + H(+)
- ModelSEED rxn01261 (nicotinate:NADP+ 6-oxidoreductase (hydroxylating); R01720; nicotinate dehydrogenase; nicotinate hydroxylase; nicotinic acid hydroxylase): H2O + NADP + Niacin = NADPH + H+ + 6-Hydroxynicotinate
